Possible Homo sapiens genes, matched automatically to the figure's text: TSG101, ITCH, ADRB2, NR1H4, BFAR, ZUP1, CXCR4

Caption: Once on endosomes, ubiquitinated CXCR4 is recruited into the degradative pathway by interacting with ESCRT-0 ubiquitin-binding domains. β-arrestin interacts with ESCRT-0 and may serve as adaptor for the E3 ligase AIP4 in order to ubiquitinate ESCRT-0. Ubiquitination of ESCRT-0 is likely to attenuate its sorting function by inducing an intramolecular conformation between the attached ubiquitin moiety and its ubiquitin-binding domain. Ubiquitinated CXCR4 is sorted sequentially to other elements of the ESCRT pathway and delivered into invaginating domains of endosomes/multivesicular bodies (MVBs) and intraluminal vesicles. β-arrestin may have additional roles that facilitate recruitment of ubiquitinated CXCR4 to ESCRT-0 and/or interact with other components of the sorting machinery to direct CXCR4 for lysosomal degradation.
Paper: Ubiquitin-dependent regulation of G protein-coupled receptor trafficking and signaling. Adriano Marchese, et al. Cell Signal. ;25(3):707-716. PMC3593103, F2
Pathway figure: Ubiquitin-dependent regulation of G protein-coupled receptor trafficking and signaling
